Pathway figure: WNT SIGNALING PATHWAY: AGING GRACEFULLY AS A PROTECTIONIST?
Paper: THE WNT SIGNALING PATHWAY: AGING GRACEFULLY AS A PROTECTIONIST?. Kenneth Maiese, et al. Pharmacol Ther. ;118(1):58-81. PMC2432088, F1
Possible Homo sapiens genes, matched automatically to the figure's text: GSK3B, RHO, CTNNB1

Caption: A representative schematic for the canonical and non-canonical pathways is shown. The canonical Wnt signaling pathway is referred to as the Wnt/β-catenin pathway since it can regulate β-catenin. All Wnt signaling pathways are initiated by interaction of Wnt proteins with Frizzled (FZD) receptors. The Wnt signaling pathway will only be activated if the binding of the Wnt protein to the FZD receptor takes place in the presence of the co-receptor LRP-5/6 resulting in the formation of a Wnt-FZD-LRP-5/6 tri-molecular complex. Once Wnt protein binds to the FZD receptor and the co-receptor LRP-5/6, this is followed by recruitment of Dishevelled (DVL). DVL is phosphorylated by casein kinase Iε to form a complex with Frat1 and inhibit glycogen synthase kinase (GSK-3β) activity. The non-canonical or atypical Wnt signaling pathway has two intracellular signaling cascades that consist of the Wnt/Ca2+pathway and the Wnt/PCP pathway. In the Wnt/Ca2+pathway, Wnt protein binds to FZD receptors on the cell surface resulting in several cellular processes that involve stimulation of heterotrimeric G proteins, increased intracellular Ca2+ release, decreased cyclic guanosine monophosphate (cGMP) levels, and activation of the two kinases Ca2+-calmodulin-dependent protein kinase II (CamKII) or calcineurin (CaCN) and protein kinase C (PKC). Activation of these pathways can stimulate several transcription factors. In the Wnt/PCP pathway, Wnt proteins bind to FZD receptors on the cell surface followed by activating Rho/Rac small GTPase and Jun N-terminal kinase (JNK) to assist with cytoskeletal organization and gene expression.
